Reactions and enzymes of one metabolic pathway
1. pyridoxine + NADP+ = pyridoxal + NADPH + H+
   enzyme: alcohol dehydrogenase (NADP+) (EC 1.1.1.2) [Homo sapiens AKR1A1, AKR7A3; Mus musculus Akr1a1; Saccharomyces cerevisiae S288C ADH6, ADH7, YPR1; Escherichia coli K-12 ahr, dkgA, dkgB, gpr, yahK, yeaE, yqhD]; pyridoxine 4-dehydrogenase (EC 1.1.1.65) [Saccharomyces cerevisiae S288C YPR127W; Escherichia coli K-12 pdxI; Arabidopsis thaliana PLR1]
   note: natural substrates
   ids: KEGG R01708; MetaCyc PYRIDOXINE-4-DEHYDROGENASE-RXN; SABIO-RK 1820; BRENDA BR29329
2. ATP + pyridoxine = ADP + pyridoxine 5'-phosphate
   enzyme: pyridoxal kinase (EC 2.7.1.35) [Homo sapiens PDXK; Mus musculus Pdxk; Saccharomyces cerevisiae S288C BUD16, BUD17; Escherichia coli K-12 pdxK, pdxY; Arabidopsis thaliana PK; Bacillus subtilis subsp. subtilis str. 168 pdxK]; hydroxymethylpyrimidine kinase (EC 2.7.1.49) [Saccharomyces cerevisiae S288C THI20, THI21; Escherichia coli K-12 thiD; Arabidopsis thaliana TH1; Bacillus subtilis subsp. subtilis str. 168 thiD]
   note: natural substrates
   ids: KEGG R01909; MetaCyc PNKIN-RXN; SABIO-RK 1963; BRENDA BS357525
3. ATP + pyridoxamine = ADP + pyridoxamine 5'-phosphate
   enzyme: pyridoxal kinase (EC 2.7.1.35) [Homo sapiens PDXK; Mus musculus Pdxk; Saccharomyces cerevisiae S288C BUD16, BUD17; Escherichia coli K-12 pdxK, pdxY; Arabidopsis thaliana PK; Bacillus subtilis subsp. subtilis str. 168 pdxK]; hydroxymethylpyrimidine kinase (EC 2.7.1.49) [Saccharomyces cerevisiae S288C THI20, THI21; Escherichia coli K-12 thiD; Arabidopsis thaliana TH1; Bacillus subtilis subsp. subtilis str. 168 thiD]
   note: natural substrates
   ids: KEGG R02493; MetaCyc PYRAMKIN-RXN; BRENDA BS357527
4. ATP + pyridoxal = ADP + pyridoxal 5'-phosphate
   enzyme: pyridoxal kinase (EC 2.7.1.35) [Homo sapiens PDXK; Mus musculus Pdxk; Saccharomyces cerevisiae S288C BUD16, BUD17; Escherichia coli K-12 pdxK, pdxY; Arabidopsis thaliana PK; Bacillus subtilis subsp. subtilis str. 168 pdxK]
   note: natural substrates
   ids: KEGG R00174; MetaCyc PYRIDOXKIN-RXN; SABIO-RK 729; BRENDA BR47774
5. pyridoxine 5'-phosphate + O2 = pyridoxal 5'-phosphate + H2O2
   enzyme: pyridoxal 5'-phosphate synthase (EC 1.4.3.5) [Homo sapiens PNPO; Mus musculus Pnpo; Saccharomyces cerevisiae S288C PDX3; Escherichia coli K-12 pdxH; Arabidopsis thaliana PPOX1, PPOX2]
   note: natural substrates
   ids: KEGG R00278; MetaCyc PNPOXI-RXN; SABIO-RK 778; BRENDA BR48819
6. pyridoxamine 5'-phosphate + H2O + O2 = pyridoxal 5'-phosphate + NH3 + H2O2
   enzyme: pyridoxal 5'-phosphate synthase (EC 1.4.3.5) [Homo sapiens PNPO; Mus musculus Pnpo; Saccharomyces cerevisiae S288C PDX3; Escherichia coli K-12 pdxH; Arabidopsis thaliana PPOX1, PPOX2]
   note: natural substrates
   ids: KEGG R00277; MetaCyc PMPOXI-RXN; SABIO-RK 777; BRENDA BR36881
Gene names in square brackets are Swiss-Prot proteins with that EC number.

Pathway: pyridoxal 5'-phosphate salvage I (MetaCyc pathway; reactions matched in BKMS-react)